Organism: Homo sapiens

Regulation collected from pathway and interaction resources:
- AKT1 (RAC-alpha serine/threonine-protein kinase) acts on [this gene product] [InnateDB, PhosphoSite, SIGNOR, dbPTM, iPTMnet, phosphoELM; PMID 16256741]
- Signalling regulators without a cited paper, each activates [this gene product]: ARF6 [Wang]
- Signalling regulators without a cited paper, each acts on [this gene product]: PDK1 [PhosphoSite, phosphoELM]
- Phosphorylation at Ser554 by AKT1 [PhosphoSite, SIGNOR, dbPTM, phosphoELM; PMID 16256741]; PDK1 [PhosphoSite, phosphoELM]
- Binding partners, no direction known: ABL1 [DOMINO, SPIKE; PMID 17474147]; CLTC [InnateDB, Wang; PMID 17664335]; GRB2 [IntAct, Lit-BM-17, SPIKE; PMID 17474147, 25814554]; GULP1 [InnateDB, Wang; PMID 17398097]; IFFO1 [HPRD, SPIKE; PMID 16189514]; NCK1 [DOMINO, SPIKE; PMID 17474147]; SLC2A4 [InnateDB, Wang; PMID 17664335]; SRC [DOMINO, SPIKE; PMID 17474147]; TFRC [HPRD, InnateDB; PMID 15525538, 16256741]

Intercellular roles and location: intracellular

Target: ACAP1
Identifier: Q15027
Protein name: Arf-GAP with coiled-coil, ANK repeat and PH domain-containing protein 1